# Sotalol Predicted Metabolism Pathway (SMP0174617, PW176292)

Organism: Homo sapiens
Category: Metabolite Pathway / Metabolic

## Description
Metabolites of Sotalol are predicted with biotransformer.

## Proteins
Cytochrome P450 3A4 (CYP3A4, P08684)

## Compounds and other labels in the diagram
Liver; Sotalol

## References
PMID 35536252, PMID 11181494, PMID 3460094, PMID 3267210